Drug: Procarbazine (INN)
KEGG drug D08423

Properties:
  Formula: C12H19N3O
  Exact mass: 221.1528
  Mol weight: 221.30

Efficacy:
  Antineoplastic

Targets:
  DNA

Classification:
  Anatomical Therapeutic Chemical (ATC) classification > L ANTINEOPLASTIC AND IMMUNOMODULATING AGENTS > L01 ANTINEOPLASTIC AGENTS > L01X OTHER ANTINEOPLASTIC AGENTS > L01XB Methylhydrazines > L01XB01 Procarbazine

Comment:
  Same as: C07402
  ATC code: L01XB01
  Chemical structure group: DG00706
  Product (DG00706): D00478<JP/US>

Cross-references:
  CAS: 671-16-9
  PubChem: 96025109
  LigandBox: D08423
  NIKKAJI: J3.018J
